validoxylamine A + 2-oxoglutarate + O2 = validoxylamine B + succinate + CO2 + H(+)
Rhea reaction RHEA:55648

Participants:
- validoxylamine A [validoxylamine A(1+)]: CHEBI:111505; formula C14H26NO8, charge 1; SMILES OCC1=C[C@H]([NH2+][C@H]2C[C@H](CO)[C@@H](O)[C@H](O)[C@H]2O)[C@H](O)[C@@H](O)[C@@H]1O
- 2-oxoglutarate [2-oxoglutarate(2−)]: CHEBI:16810; formula C5H4O5, charge -2; SMILES O=C([O-])CCC(=O)C(=O)[O-]
- O2 [dioxygen]: CHEBI:15379; formula O2, charge 0; SMILES O=O
- validoxylamine B: CHEBI:141057; formula C14H25NO9, charge 0; SMILES OCC1=C[C@H](N[C@@H]2[C@H](O)[C@@H](O)[C@H](O)[C@@H](CO)[C@H]2O)[C@H](O)[C@@H](O)[C@@H]1O
- succinate [succinate(2−)]: CHEBI:30031; formula C4H4O4, charge -2; SMILES O=C([O-])CCC(=O)[O-]
- CO2 [carbon dioxide]: CHEBI:16526; formula CO2, charge 0; SMILES O=C=O
- H(+) [hydron]: CHEBI:15378; formula H, charge 1; SMILES [H+]
Reaction SMILES (left to right): OCC1=C[C@H]([NH2+][C@H]2C[C@H](CO)[C@@H](O)[C@H](O)[C@H]2O)[C@H](O)[C@@H](O)[C@@H]1O.O=C([O-])CCC(=O)C(=O)[O-].O=O>>OCC1=C[C@H](N[C@@H]2[C@H](O)[C@@H](O)[C@H](O)[C@@H](CO)[C@H]2O)[C@H](O)[C@@H](O)[C@@H]1O.O=C([O-])CCC(=O)[O-].O=C=O.[H+]
Status: approved, chemically balanced.

Enzymes curated in Swiss-Prot (1 proteins, 1 organisms):
- Streptomyces hygroscopicus subsp. limoneus: vldW, Validamycin A dioxygenase (Q15JG7; experimental; PMID:22961651)

Literature: PMID:22961651
